Type: protein
Organism: Homo sapiens

Curated causal relations that act on it:
hsa-mir-146a-5p (microRNA) represses the expression of [this protein] by post transcriptional regulation.
  Evidence (PMID 25743066; Homo sapiens, helper T-lymphocyte): Luciferase assays, along with published reports, have shown that ectopic expression of miR-146a can lead to the repression of multiple mRNAs expressed by Tfh cells, including [this protein].

Regulated entity: SLAMF6
Identifier: Q96DU3
Protein name: SLAM family member 6